RHEA:18721: ent-13-epi-manoyl oxide synthase

Enzyme classification: EC 4.2.3.186, ent-13-epi-manoyl oxide synthase
Equation: ent-8alpha-hydroxylabd-13-en-15-yl diphosphate = ent-13-epi-manoyl oxide + diphosphate
Participants:
- ent-8alpha-hydroxylabd-13-en-15-yl diphosphate [ent-copal-8-ol diphosphate(3−)]: CHEBI:138223; formula C20H35O8P2, charge -3; SMILES C/C(=C\COP(=O)([O-])OP(=O)([O-])[O-])CC[C@H]1[C@]2(C)CCCC(C)(C)[C@H]2CC[C@]1(C)O
- ent-13-epi-manoyl oxide [(13R)-epi-8,13-epoxylabd-14-ene]: CHEBI:138224; formula C20H34O, charge 0; SMILES C=C[C@@]1(C)CC[C@H]2[C@]3(C)CCCC(C)(C)[C@H]3CC[C@]2(C)O1
- diphosphate [diphosphate(3−)]: CHEBI:33019; formula HO7P2, charge -3; SMILES O=P([O-])([O-])OP(=O)([O-])O
Reaction SMILES (left to right): [H][C@]12CC[C@](C)(O)[C@@H](CC/C(C)=C/COP(=O)([O-])OP(=O)([O-])[O-])[C@]1(C)CCCC2(C)C>>[H][C@@]12CC[C@](C)(C=C)O[C@@]1(C)CC[C@]1([H])C(C)(C)CCC[C@@]21C.O=P([O-])([O-])OP(=O)([O-])O
Status: approved, chemically balanced.
Cross-references: MetaCyc RXN-18892; KEGG R11851

Enzymes curated in Swiss-Prot (1 proteins, 1 organisms):
- Salvia miltiorrhiza (Chinese sage): KSL2, Ent-13-epi-manoyl oxide synthase KSL2, chloroplastic (H6VLG5; physiological direction left-to-right; experimental; PMID:26077765)

Literature: PMID:26077765
